dUTP:uridine 5'-phosphotransferase
KEGG reaction R02332

Equation
dUTP + Uridine <=> dUDP + UMP

Substrate-product pairs
  dUTP / dUDP (RC00002)
  UMP / Uridine (RC00017)

Pathways
  Pyrimidine metabolism (map00240)
  Metabolic pathways (map01100)

Orthologs
  uridine kinase (udk, UCK, K00876): human UCKL1, UCK2, UCK1; budding yeast DAS2, URK1; Arabidopsis AT1G26190, UKL3, AT1G73980, UKL2, UKL5, UKL4, UK/UPRT1; E. coli udk
